Glycerophospholipid metabolism and Glycine, serine and threonine metabolism in Kluyveromyces lactis NRRL Y-1140
Subsystem of OptFlux repository model iOD907, a genome-scale metabolic model of Kluyveromyces lactis NRRL Y-1140. It holds 2 reactions and 1 gene.

- C00065 L-Serine + C00269 CDP-diacylglycerol => C02737 Phosphatidylserine + C00055 CMP in the mitochondrial. R01800 C4 (CDP-diacylglycerol+L-Serine=>CMP+Phosphatidylserine) (EC 2.7.8.8), encoded by CHO1_KLULA_KLLA0F09955g.
- C00269 CDP-diacylglycerol + C00065 L-Serine => C02737 Phosphatidylserine + C00055 CMP in the cytoplasmic. R01800 C3 (CDP-diacylglycerol+L-Serine=>CMP+Phosphatidylserine) (EC 2.7.8.8), encoded by CHO1_KLULA_KLLA0F09955g.